Organism: Bacillus subtilis 168
Source: SubtiWiki

Genes in order:
1. aag (BSU_38620): hypoxanthine-DNA glycosylase
2. yxzF (BSU_38610): unknown

Sigma factor: sigB, sigG

Operon: aag to yxzF operon
